probable outer membrane protein precursor (PA4974); also called opmH

Organism: Pseudomonas aeruginosa PAO1
Location: Outer Membrane
General function: protein transport, transport
Specific function: transporter activity